Regulon: NnrR regulon
Organism: Bradyrhizobium japonicum USDA 110
Source: RegPrecise 3
Regulator type: Transcription factor
Regulation mode: activator
Size: 23 genes in 13 operons
Method: comparative genomics reconstruction; positions are relative to the first gene's start codon
Biological process: Denitrification
Effector: Nitric oxide
Regulator family: CRP
Regulator locus tag: blr7084
Regulog: NnrR - Rhizobiales

Regulated operons:
- PF01152. Site: ATTTGCGCTGCGACAAAG at -91 (score 5). Genes: PF01152 (bll6222): Truncated hemoglobin.
- bsl3211. Sites: GTTTGTCGGCGGACAAAC at -20 (score 4.5); GTTTGCGCCGACGCAACG at 17 (score 5). Genes: bsl3211: bsl3211; hypothetical protein.
- bsr7087-PF04314-nirK-nirV. Sites: CCTTGCGCTCGCGCAAAG at -117 (score 5); CATTGCGCTCGCGCAAAG at -79 (score 5.1); GCTTGTTGCAGCGCAAAC at -76 (score 4.4). Genes: bsr7087: bsr7087; unknown protein; PF04314 (blr7088): Copper metallochaperone, bacterial analog of Cox17 protein; nirK (blr7089): Copper-containing nitrite reductase (EC 1.7.2.1); nirV (blr7090): Nitrite reductase accessory protein NirV.
- nnrS. Site: GTTTGCGATAGCGCAAAA at -79 (score 5). Genes: nnrS (bll7083): NnrS protein involved in response to NO.
- norE-norF. Sites: CGTTGCGTCGGCGCAAAC at -108 (score 5); GTTTGTCCGCCGACAAAC at -71 (score 4.5). Genes: norE (blr3212): Nitric oxide reductase activation protein NorE; norF (bsr3213): Nitric oxide reductase activation protein NorF.
- nnrX-PF01136-PF01136. Site: CATTGTTCCCGCTCAAAT at -50 (score 4.2). Genes: nnrX (bll7628): Putative lipid carrier protein; PF01136 (bll7627): Putative protease; PF01136 (bll7626): Putative protease.
- ubiD-ubiX. Site: ATTTGAGCGGGAACAATG at -15 (score 4.2). Genes: ubiD (blr7629): 3-polyprenyl-4-hydroxybenzoate carboxy-lyase (EC 4.1.1.-); ubiX (blr7630): 3-polyprenyl-4-hydroxybenzoate carboxy-lyase UbiX (EC 4.1.1.-).
- nnrR. Site: TTTTGCGCTATCGCAAAC at -68 (score 5). Genes: nnrR (blr7084): Nitric oxide-responding transcriptional regulator NnrR, Crp family.
- nosR. Site: GCTTGATCCAGCGCAAAC at -133 (score 4.5). Genes: nosR (blr0314): Nitrous oxide reductase maturation protein.
- hemN. Sites: CTTTGCGCGAGCGCAATG at -142 (score 5.1); CTTTGCGCGAGCGCAAGG at -104 (score 5). Genes: hemN (bll7086): Coproporphyrinogen III oxidase, oxygen-independent (EC 1.3.99.22).
- PF08984. Site: GCTTGCGCTCCAACAAAG at -64 (score 4.4). Genes: PF08984 (bsl7085): nitric oxide reductase subunit C, cytochrome c.
- hemN1. Site: GTTTGACATAACGCAAAG at -74 (score 4.8). Genes: hemN1 (bll2007): Coproporphyrinogen III oxidase, oxygen-independent (EC 1.3.99.22).
- norC-norB-norQ-norD. Site: CATTGCGCCCTGACAAAG at -89 (score 4.6). Genes: norC (blr3214): Nitric-oxide reductase subunit C (EC 1.7.99.7); norB (blr3215): Nitric-oxide reductase subunit B (EC 1.7.99.7); norQ (blr3216): Nitric oxide reductase activation protein NorQ; norD (blr3217): Nitric oxide reductase activation protein NorD.
